Pdss1 (MGI:MGI:1889278)
GO-CAM causal activity model. Organism: Mus musculus.

Annotated activities:
- Pdss1 has protein binding; input Pdss2 [physical interaction: PMID 16262699]
Other statements:
- Pdss1 (contributes to all-trans-nonaprenyl-diphosphate synthase (geranyl-diphosphate specific) activity) [direct assay: PMID 16262699]
- Pdss1 (located in mitochondrion) [high throughput direct assay: PMID 18614015]